Decoding polyethylene formation in Cr/PNP catalyzed ethylene oligomerization via experimentally guided machine learning
Decoding polyethylene formation in Cr/PNP catalyzed ethylene oligomerization via experimentally guided machine learning. Youcai Zhu, et al. Chem Sci. 2026 Jan 19;17(10). PMC12814957, F1

Overview of Cr-catalyzed ethylene oligomerization and modeling strategies. (a) Metallacyclic mechanism (black line) of ethylene trimerization/tetramerization, with an off-cycle pathway (red line) leading to PE byproducts; (b) machine learning model for transition-state selectivity between 1-hexene and 1-octene; (c) workflow of this study: machine learning model for predicting PE byproduct formation
